Reaction: O2 + 2-Oxoglutarate + (Pro-Pro-Gly)10 <-> CO2 + Succinate + (Pro-4-hydroxy-Pro-Gly)10 (SABIO-RK)

Arabidopsis thaliana: procollagen-proline dioxygenase (EC 1.14.11.2), P4H1 (Q9ZW86). Source: Cloning and characterization of a low molecular weight prolyl 4-hydroxylase from Arabidopsis thaliana. Effective hydroxylation of proline-rich, collagen-like, and hypoxia-inducible transcription factor alpha-like peptides (PMID 11976332).
  - 2-Oxoglutarate + O2 + (Pro-Pro-Gly)10 => CO2 + Succinate + (Pro-4-hydroxy-Pro-Gly)10; cofactor Fe2+, L-Ascorbate; recombinant; pH 7.8, 30 °C; Km((Pro-Pro-Gly)10) 6e-05 M, concentration(L-Ascorbate) 0.001 M, concentration(Fe2+) 5e-05 M, concentration(2-Oxoglutarate) 0.0001 M
Gallus gallus: procollagen-proline dioxygenase (EC 1.14.11.2).
  - O2 + (Pro-Pro-Gly)10 + 2-Oxoglutarate => CO2 + (Pro-4-hydroxy-Pro-Gly)10 + Succinate; rate law Inhibition; pH 7.8, 37 °C; Ki(3,4-Dihydroxymandelate) 9e-06 M, concentration((Pro-Pro-Gly)10) 0.1 mg/ml, concentration(L-Ascorbate) 0.001 M, concentration(Fe2+) 5e-05 M, concentration(unknown compound) 5e-05 to 0.0002 mg/ml, concentration(2-Oxoglutarate) 0.0001 M
Gallus gallus: procollagen-proline dioxygenase (EC 1.14.11.2), P4HA1 (P16924), P4HB (P09102). Source: Partial identity of the 2-oxoglutarate and ascorbate binding sites of prolyl 4-hydroxylase (PMID 3011801).
  - O2 + 2-Oxoglutarate + (Pro-Pro-Gly)10 => Succinate + (Pro-4-hydroxy-Pro-Gly)10 + CO2; tissue embryo; inhibited by Salicylate; cofactor L-Ascorbate, Fe2+; rate law Inhibition; pH 7.8, 37 °C; concentration(unknown compound) 5e-05 to 0.0002 mg/ml, Ki(Salicylate) 0.0023 M, concentration(2-Oxoglutarate) 0.0001 M, concentration((Pro-Pro-Gly)10) 0.1 mg/ml, concentration(L-Ascorbate) 0.001 M, concentration(Fe2+) 5e-05 M
  - (Pro-Pro-Gly)10 + 2-Oxoglutarate + O2 => (Pro-4-hydroxy-Pro-Gly)10 + CO2 + Succinate; tissue embryo; inhibited by 4-Hydroxybenzoate; cofactor Fe2+, L-Ascorbate; rate law Inhibition; pH 7.8, 37 °C; concentration(Fe2+) 5e-05 M, concentration(L-Ascorbate) 0.001 M, Ki(4-Hydroxybenzoate) 0.0032 M, concentration(2-Oxoglutarate) 0.0001 M, concentration(unknown compound) 5e-05 to 0.0002 mg/ml, concentration((Pro-Pro-Gly)10) 0.1 mg/ml
  - O2 + (Pro-Pro-Gly)10 + 2-Oxoglutarate => (Pro-4-hydroxy-Pro-Gly)10 + CO2 + Succinate; tissue embryo; inhibited by 2,3-Dihydroxybenzoate; cofactor L-Ascorbate, Fe2+; rate law Inhibition; pH 7.8, 37 °C; concentration(unknown compound) 5e-05 to 0.0002 mg/ml, concentration(2-Oxoglutarate) 0.0001 M, concentration((Pro-Pro-Gly)10) 0.1 mg/ml, concentration(L-Ascorbate) 0.001 M, Ki(2,3-Dihydroxybenzoate) 7e-05 M, concentration(Fe2+) 5e-05 M
  - O2 + 2-Oxoglutarate + (Pro-Pro-Gly)10 => (Pro-4-hydroxy-Pro-Gly)10 + CO2 + Succinate; tissue embryo; inhibited by 2,4-Dihydroxybenzoate; cofactor Fe2+, L-Ascorbate; rate law Inhibition; pH 7.8, 37 °C; concentration((Pro-Pro-Gly)10) 0.1 mg/ml, concentration(unknown compound) 5e-05 to 0.0002 mg/ml, concentration(Fe2+) 5e-05 M, concentration(2-Oxoglutarate) 0.0001 M, Ki(2,4-Dihydroxybenzoate) 0.00053 M, concentration(L-Ascorbate) 0.001 M
  - 2-Oxoglutarate + O2 + (Pro-Pro-Gly)10 => Succinate + CO2 + (Pro-4-hydroxy-Pro-Gly)10; tissue embryo; inhibited by 2,5-Dihydroxybenzoate; cofactor L-Ascorbate, Fe2+; rate law Inhibition; pH 7.8, 37 °C; concentration(unknown compound) 5e-05 to 0.0002 mg/ml, concentration((Pro-Pro-Gly)10) 0.1 mg/ml, concentration(Fe2+) 5e-05 M, Ki(2,5-Dihydroxybenzoate) 0.0014 M, concentration(2-Oxoglutarate) 0.0001 M, concentration(L-Ascorbate) 0.001 M
  - (Pro-Pro-Gly)10 + 2-Oxoglutarate + O2 => CO2 + (Pro-4-hydroxy-Pro-Gly)10 + Succinate; tissue embryo; inhibited by 2,6-Dihydroxybenzoate; cofactor Fe2+, L-Ascorbate; rate law Inhibition; pH 7.8, 37 °C; concentration((Pro-Pro-Gly)10) 0.1 mg/ml, concentration(L-Ascorbate) 0.001 M, Ki(2,6-Dihydroxybenzoate) 0.0011 M, concentration(2-Oxoglutarate) 0.0001 M, concentration(unknown compound) 5e-05 to 0.0002 mg/ml, concentration(Fe2+) 5e-05 M
  - 2-Oxoglutarate + (Pro-Pro-Gly)10 + O2 => (Pro-4-hydroxy-Pro-Gly)10 + CO2 + Succinate; tissue embryo; inhibited by 3,4-Dihydroxybenzoate; cofactor L-Ascorbate, Fe2+; rate law Inhibition; pH 7.8, 37 °C; Ki(3,4-Dihydroxybenzoate) 5e-06 M, concentration(Fe2+) 5e-05 M, concentration(unknown compound) 5e-05 to 0.0002 mg/ml, concentration(3,4-Dihydroxybenzoate) 0 to 1.5e-05 M, concentration(2-Oxoglutarate) 1e-05 to 5e-05 M, concentration(L-Ascorbate) 7e-05 to 0.0003 M, concentration((Pro-Pro-Gly)10) 0.1 mg/ml
  - 2-Oxoglutarate + O2 + (Pro-Pro-Gly)10 => (Pro-4-hydroxy-Pro-Gly)10 + Succinate + CO2; tissue embryo; inhibited by 3,5-Dihydroxybenzoate; cofactor L-Ascorbate, Fe2+; rate law Inhibition; pH 7.8, 37 °C; concentration(2-Oxoglutarate) 0.0001 M, Ki(3,5-Dihydroxybenzoate) 0.009 M, concentration(unknown compound) 5e-05 to 0.0002 mg/ml, concentration(L-Ascorbate) 0.001 M, concentration((Pro-Pro-Gly)10) 0.1 mg/ml, concentration(Fe2+) 5e-05 M
  - (Pro-Pro-Gly)10 + O2 + 2-Oxoglutarate => CO2 + (Pro-4-hydroxy-Pro-Gly)10 + Succinate; tissue embryo; inhibited by Gallate; cofactor L-Ascorbate, Fe2+; rate law Inhibition; pH 7.8, 37 °C; concentration(unknown compound) 5e-05 to 0.0002 mg/ml, concentration(2-Oxoglutarate) 0.0001 M, concentration(Fe2+) 5e-05 M, concentration((Pro-Pro-Gly)10) 0.1 mg/ml, Ki(Gallate) 3e-05 M, concentration(L-Ascorbate) 0.001 M
  - 2-Oxoglutarate + O2 + (Pro-Pro-Gly)10 => Succinate + CO2 + (Pro-4-hydroxy-Pro-Gly)10; tissue embryo; inhibited by Catechol; cofactor L-Ascorbate, Fe2+; rate law Inhibition; pH 7.8, 37 °C; concentration(L-Ascorbate) 0.001 M, concentration(unknown compound) 5e-05 to 0.0002 mg/ml, concentration(2-Oxoglutarate) 0.0001 M, concentration((Pro-Pro-Gly)10) 0.1 mg/ml, concentration(Fe2+) 5e-05 M, Ki(Catechol) 2.5e-05 M
  - O2 + 2-Oxoglutarate + (Pro-Pro-Gly)10 => Succinate + (Pro-4-hydroxy-Pro-Gly)10 + CO2; tissue embryo; inhibited by Resorcinol; cofactor L-Ascorbate, Fe2+; rate law Inhibition; pH 7.8, 37 °C; concentration(Fe2+) 5e-05 M, concentration(2-Oxoglutarate) 0.0001 M, concentration(L-Ascorbate) 0.001 M, concentration(unknown compound) 5e-05 to 0.0002 mg/ml, concentration((Pro-Pro-Gly)10) 0.1 mg/ml, Ki(Resorcinol) 0.0102 M
  - (Pro-Pro-Gly)10 + 2-Oxoglutarate + O2 => Succinate + CO2 + (Pro-4-hydroxy-Pro-Gly)10; tissue embryo; inhibited by Hydroquinone; cofactor Fe2+, L-Ascorbate; rate law Noncompetitive inhibition; pH 7.8, 37 °C; Ki(Hydroquinone) 0.014 M, concentration(2-Oxoglutarate) 0.0001 M, concentration(Fe2+) 5e-05 M, concentration((Pro-Pro-Gly)10) 0.1 mg/ml, concentration(unknown compound) 5e-05 to 0.0002 mg/ml, concentration(L-Ascorbate) 0.001 M
  - 2-Oxoglutarate + (Pro-Pro-Gly)10 + O2 => (Pro-4-hydroxy-Pro-Gly)10 + CO2 + Succinate; tissue embryo; inhibited by 1,2,3-Trihydroxybenzene; cofactor L-Ascorbate, Fe2+; rate law Inhibition; pH 7.8, 37 °C; Ki(1,2,3-Trihydroxybenzene) 3e-05 M, concentration(2-Oxoglutarate) 0.0001 M, concentration(unknown compound) 5e-05 to 0.0002 mg/ml, concentration((Pro-Pro-Gly)10) 0.1 mg/ml, concentration(Fe2+) 5e-05 M, concentration(L-Ascorbate) 0.001 M
  - O2 + (Pro-Pro-Gly)10 + 2-Oxoglutarate => CO2 + Succinate + (Pro-4-hydroxy-Pro-Gly)10; tissue embryo; inhibited by 3,4-Dihydroxyphenylacetate; cofactor L-Ascorbate, Fe2+; rate law Inhibition; pH 7.8, 37 °C; concentration((Pro-Pro-Gly)10) 0.1 mg/ml, Ki(3,4-Dihydroxyphenylacetate) 9e-06 M, concentration(L-Ascorbate) 0.001 M, concentration(2-Oxoglutarate) 0.0001 M, concentration(unknown compound) 5e-05 to 0.0002 mg/ml, concentration(Fe2+) 5e-05 M
  - (Pro-Pro-Gly)10 + O2 + 2-Oxoglutarate => (Pro-4-hydroxy-Pro-Gly)10 + Succinate + CO2; tissue embryo; inhibited by Caffeate; cofactor L-Ascorbate, Fe2+; rate law Competitive inhibition; pH 7.8, 37 °C; Ki(Caffeate) 1.8e-05 M, concentration(unknown compound) 5e-05 to 0.0002 mg/ml, concentration(Fe2+) 5e-05 M, concentration((Pro-Pro-Gly)10) 0.1 mg/ml, concentration(2-Oxoglutarate) 0.0001 M, concentration(L-Ascorbate) 0.001 M
  - O2 + (Pro-Pro-Gly)10 + 2-Oxoglutarate => CO2 + (Pro-4-hydroxy-Pro-Gly)10 + Succinate; tissue embryo; inhibited by 3,4-Dihydroxyphenyl propionic acid; cofactor Fe2+, L-Ascorbate; rate law Competitive inhibition; pH 7.8, 37 °C; concentration(unknown compound) 5e-05 to 0.0002 mg/ml, concentration(Fe2+) 5e-05 M, Ki(3,4-Dihydroxyphenyl propionic acid) 1.3e-05 M, concentration((Pro-Pro-Gly)10) 0.1 mg/ml, concentration(2-Oxoglutarate) 0.0001 M, concentration(L-Ascorbate) 0.001 M
  - O2 + (Pro-Pro-Gly)10 + 2-Oxoglutarate => (Pro-4-hydroxy-Pro-Gly)10 + Succinate + CO2; tissue embryo; inhibited by Picolinic acid; cofactor Fe2+, L-Ascorbate; rate law Uncompetitive inhibition; pH 7.8, 37 °C; Ki(Picolinic acid) 0.0002 M, concentration((Pro-Pro-Gly)10) 0.1 mg/ml, concentration(2-Oxoglutarate) 0.0001 M, concentration(Fe2+) 5e-05 M, concentration(unknown compound) 5e-05 to 0.0002 mg/ml, concentration(L-Ascorbate) 0 to 0.001 M
  - (Pro-Pro-Gly)10 + O2 + 2-Oxoglutarate => CO2 + Succinate + (Pro-4-hydroxy-Pro-Gly)10; tissue embryo; inhibited by Pyridine-2,4-dicarboxylate; cofactor L-Ascorbate, Fe2+; rate law Uncompetitive inhibition; pH 7.8, 37 °C; concentration(2-Oxoglutarate) 0.0001 M, concentration((Pro-Pro-Gly)10) 0.1 mg/ml, concentration(L-Ascorbate) 0 to 0.001 M, concentration(unknown compound) 5e-05 to 0.0002 mg/ml, concentration(Fe2+) 5e-05 M, Ki(Pyridine-2,4-dicarboxylate) 3e-06 M
  - (Pro-Pro-Gly)10 + O2 + 2-Oxoglutarate => Succinate + (Pro-4-hydroxy-Pro-Gly)10 + CO2; tissue embryo; inhibited by Pyridine 2,5-dicarboxylate; cofactor L-Ascorbate, Fe2+; rate law Uncompetitive inhibition; pH 7.8, 37 °C; concentration(Fe2+) 5e-05 M, Ki(Pyridine 2,5-dicarboxylate) 2e-06 M, concentration(2-Oxoglutarate) 0.0001 M, concentration((Pro-Pro-Gly)10) 0.1 mg/ml, concentration(Pyridine 2,5-dicarboxylate) 0 to 2e-05 M, concentration(unknown compound) 5e-05 to 0.0002 mg/ml, concentration(L-Ascorbate) 7e-05 to 0.0003 M
  - (Pro-Pro-Gly)10 + 2-Oxoglutarate + O2 => (Pro-4-hydroxy-Pro-Gly)10 + Succinate + CO2; tissue embryo; inhibited by Terephthalate; cofactor L-Ascorbate, Fe2+; rate law Competitive inhibition; pH 7.8, 37 °C; concentration(2-Oxoglutarate) 0.0001 M, concentration(Fe2+) 5e-05 M, concentration((Pro-Pro-Gly)10) 0.1 mg/ml, Ki(Terephthalate) 0.0083 M, concentration(unknown compound) 5e-05 to 0.0002 mg/ml, concentration(L-Ascorbate) 7e-05 to 0.0003 M
  - 2-Oxoglutarate + (Pro-Pro-Gly)10 + O2 => Succinate + (Pro-4-hydroxy-Pro-Gly)10 + CO2; tissue embryo; cofactor Fe2+, L-Ascorbate; rate law Michaelis-Menten; pH 7.8, 37 °C; concentration(L-Ascorbate) 5e-05 to 0.001 M, Vmax 3670, Km(L-Ascorbate) 0.00036 M, concentration(Fe2+) 5e-05 M, concentration(2-Oxoglutarate) 0.0001 M, concentration((Pro-Pro-Gly)10) 0.1 mg/ml, concentration(unknown compound) 5e-05 to 0.0002 mg/ml
  - (Pro-Pro-Gly)10 + O2 + 2-Oxoglutarate => CO2 + Succinate + (Pro-4-hydroxy-Pro-Gly)10; tissue embryo; cofactor Fe2+, D-Isoascorbate; rate law Michaelis-Menten; pH 7.8, 37 °C; concentration(D-Isoascorbate) 5e-05 to 0.001 M, concentration((Pro-Pro-Gly)10) 0.1 mg/ml, concentration(unknown compound) 5e-05 to 0.0002 mg/ml, Km(D-Isoascorbate) 0.0003 M, Vmax 3670, concentration(2-Oxoglutarate) 0.0001 M, concentration(Fe2+) 5e-05 M
  - 2-Oxoglutarate + O2 + (Pro-Pro-Gly)10 => (Pro-4-hydroxy-Pro-Gly)10 + CO2 + Succinate; tissue embryo; cofactor Fe2+, 5,6-O-Isopropylidene L-ascorbate; rate law Michaelis-Menten; pH 7.8, 37 °C; Vmax 3630, concentration(unknown compound) 5e-05 to 0.0002 mg/ml, Km(5,6-O-Isopropylidene L-ascorbate) 0.00036 M, concentration((Pro-Pro-Gly)10) 0.1 mg/ml, concentration(Fe2+) 5e-05 M, concentration(5,6-O-Isopropylidene L-ascorbate) 5e-05 to 0.0006 M, concentration(2-Oxoglutarate) 0.0001 M